Pathway figure: ERK/MAPK signaling enriched in IPA
Paper: Biomarker microRNAs for prostate cancer metastasis: screened with a network vulnerability analysis model. Yuxin Lin, et al. J Transl Med. 2018;16:134. PMC5963164, F8
Text mining of the figure suggests these Homo sapiens genes: GRB2, CRK, FYN, SRC, PXN, DOCK1, ARAF, MOS, PC, VRK2, BAD, EIF4E, ELK1, ATF1, SRF

Caption: The ERK/MAPK signaling enriched in IPA. Objects with purple circles or triangles are acting locus by mapped genes. ERK extracellular signal-regulated kinases; MAPK mitogen-activated protein kinase; IPA ingenuity pathway analysis
